Ortholog: CTD kinase subunit beta
KEGG ortholog K15564
Symbol: CTK2

## Functional classification
* KEGG Orthology (KO) > Brite Hierarchies > Protein families: genetic information processing > Transcription machinery
* Transcription machinery > Eukaryotic type > RNA polymerase II system > Other transcription-related factors > CTDK-I complex
* Transcription machinery > Eukaryotic type > RNA polymerase I system > Other transcription-related factors > CTDK-I complex

## Genes in model organisms
* Saccharomyces cerevisiae (budding yeast): CTK2
* Schizosaccharomyces pombe (fission yeast): lsc1

## Cross-references
* COG: COG5333

## References
* Bouchoux C et al. CTD kinase I is involved in RNA polymerase I transcription. Nucleic Acids Res 32:5851-60 (2004) PMID:15520468
* Ostapenko D and Solomon MJ. Budding yeast CTDK-I is required for DNA damage-induced transcription. Eukaryot Cell 2:274-83 (2003) PMID:12684377
